RLF: pathway-derived functional interactions
Reactome functional interaction network. Organism: Homo sapiens.

- RLF is acted on by [expression control] ATF3, EGR1.